Caption: (A) Number of genes involved in the relevant methanogenesis pathways in both RS and DS datasets. Number in boxes indicates the reads assigned at each level. The three known pathways involved in methanogenesis are colored differentially. The hydrogenotrophic pathway is marked in blue arrows, the acetoclastic pathway is shown in red arrows, and the methylotrophic pathway is presented in black arrows. The pathway common to all is represented by brown headed arrows. FdhA, glutathione-independent formaldehyde dehydrogenase; EchA, hydrogenase subunit A; FmdA, formylmethanofuran dehydrogenase subunit A; FTR, formylmethanofuran-tetrahydromethanopterin N-formyltransferase; MCH, methenyltetrahydromethanopterin cyclohydrolase; MTD, methylenetetrahydromethanopterin dehydrogenase; MER, coenzyme F420-dependent N5, N10-methenyltetrahydromethanopterin reductase; MtrA, tetrahydromethanopterin S-methyltransferase; MtaA, [methyl-Co(III) methanol-specific corrinoid protein]:coenzyme M methyltransferase; McrA, methyl-coenzyme M reductase alpha subunit; AckA, acetate kinase; ACSS, acetyl-CoA synthetase; PTA, phosphate acetyltransferase; HdrA, heterodisulfide reductase subunit A; CdhC, acetyl-CoA decarbonylase/synthase complex subunit beta. (B) Schematic representation of anaerobic carbon mineralization in DS with the microbial communities involved at each step.
Paper: Unraveling the Microbial Interactions and Metabolic Potentials in Pre- and Post-treated Sludge from a Wastewater Treatment Plant Using Metagenomic Studies. Chandni Sidhu, et al. Front Microbiol. 2017;8:1382. PMC5515832, F3
Pathway figure: Number of genes involved in the relevant methanogenesis pathways in both RS and DS datasets
